RHEA:43764: cholate--CoA ligase

Enzyme classification: EC 6.2.1.7, cholate--CoA ligase
Equation: chenodeoxycholate + ATP + CoA = chenodeoxycholoyl-CoA + AMP + diphosphate
Left side:
- chenodeoxycholate: CHEBI:36234; formula C24H39O4, charge -1; SMILES C[C@H](CCC(=O)[O-])[C@H]1CC[C@H]2[C@@H]3[C@H](O)C[C@@H]4C[C@H](O)CC[C@]4(C)[C@H]3CC[C@]12C
- ATP [ATP(4−)]: CHEBI:30616; formula C10H12N5O13P3, charge -4; SMILES Nc1ncnc2c1ncn2[C@@H]1O[C@H](COP(=O)([O-])OP(=O)([O-])OP(=O)([O-])[O-])[C@@H](O)[C@H]1O
- CoA [coenzyme A(4−)]: CHEBI:57287; formula C21H32N7O16P3S, charge -4; SMILES CC(C)(COP(=O)([O-])OP(=O)([O-])OC[C@H]1O[C@@H](n2cnc3c(N)ncnc32)[C@H](O)[C@@H]1OP(=O)([O-])[O-])[C@@H](O)C(=O)NCCC(=O)NCCS
Right side:
- chenodeoxycholoyl-CoA [chenodeoxycholoyl-CoA(4−)]: CHEBI:62989; formula C45H70N7O19P3S, charge -4; SMILES C[C@H](CCC(=O)SCCNC(=O)CCNC(=O)[C@H](O)C(C)(C)COP(=O)([O-])OP(=O)([O-])OC[C@H]1O[C@@H](n2cnc3c(N)ncnc32)[C@H](O)[C@@H]1OP(=O)([O-])[O-])[C@H]1CC[C@H]2[C@@H]3[C@H](O)C[C@@H]4C[C@H](O)CC[C@]4(C)[C@H]3CC[C@]12C
- AMP [adenosine 5'-monophosphate(2−)]: CHEBI:456215; formula C10H12N5O7P, charge -2; SMILES Nc1ncnc2c1ncn2[C@@H]1O[C@H](COP(=O)([O-])[O-])[C@@H](O)[C@H]1O
- diphosphate [diphosphate(3−)]: CHEBI:33019; formula HO7P2, charge -3; SMILES O=P([O-])([O-])OP(=O)([O-])O
Reaction SMILES (left to right): [H][C@@]12C[C@H](O)CC[C@]1(C)[C@@]1([H])CC[C@@]3(C)[C@@]([H])(CC[C@]3([H])[C@H](C)CCC(=O)[O-])[C@]1([H])[C@H](O)C2.NC1=NC=NC2=C1N=CN2[C@@H]1O[C@H](COP(=O)([O-])OP(=O)([O-])OP(=O)([O-])[O-])[C@@H](O)[C@H]1O.CC(C)(COP(=O)([O-])OP(=O)([O-])OC[C@H]1O[C@@H](N2C=NC3=C2N=CN=C3N)[C@H](O)[C@@H]1OP(=O)([O-])[O-])[C@@H](O)C(=O)NCCC(=O)NCCS>>[H][C@@]12C[C@H](O)CC[C@]1(C)[C@@]1([H])CC[C@]3(C)[C@@]([H])([C@]([H])(C)CCC(=O)SCCNC(=O)CCNC(=O)[C@H](O)C(C)(C)COP(=O)([O-])OP(=O)([O-])OC[C@H]4O[C@@H](N5C=NC6=C5N=CN=C6N)[C@H](O)[C@@H]4OP(=O)([O-])[O-])CC[C@@]3([H])[C@]1([H])[C@H](O)C2.NC1=NC=NC2=C1N=CN2[C@@H]1O[C@H](COP(=O)([O-])[O-])[C@@H](O)[C@H]1O.O=P([O-])([O-])OP(=O)([O-])O
Status: approved, chemically balanced.
Gene Ontology function: GO:0047747 cholate-CoA ligase activity
Cross-references: Reactome R-HSA-159425.2; MetaCyc RXN-17398; KEGG R08743
Specific form of: a carboxylate + ATP + CoA = an acyl-CoA + AMP + diphosphate (RHEA:24336)

Enzymes curated in Swiss-Prot (6 proteins, 6 organisms):
- Clostridium scindens (strain JCM 10418 / VPI 12708): baiB, Bile acid--coenzyme A ligase (P19409; physiological direction left-to-right; experimental; PMID:1551828)
- Homo sapiens (Human): SLC27A5, Long-chain fatty acid transport protein 5 (Q9Y2P5; physiological direction left-to-right; experimental; PMID:11980911)
- Mycobacterium tuberculosis (strain ATCC 25618 / H37Rv): fadD17, Medium/long-chain-fatty-acid--CoA ligase FadD17 (O53551; physiological direction left-to-right; experimental; PMID:24244004)
- Rattus norvegicus (Rat): Slc27a5, Long-chain fatty acid transport protein 5 (Q9ES38; physiological direction left-to-right; experimental; PMID:12454267, PMID:12951368)
- Rhodococcus jostii (strain RHA1): casG, Steroid-24-oyl-CoA synthetase (Q0S4D9; physiological direction left-to-right; experimental; PMID:23024343, PMID:24244004)
- Mus musculus (Mouse): Slc27a5, Long-chain fatty acid transport protein 5 (Q4LDG0; physiological direction left-to-right; by similarity)

Literature: PMID:11980911, PMID:24244004, PMID:1551828
